Candidate Homo sapiens genes, from OCR of the figure and alias matching: LOX, MT-CO1, LTA, LTB, PGD

Paper: PMC4051344
Pathway figure: Regulation of Inflammation in Cancer by Eicosanoids
